UDP-N-acetyl-alpha-D-quinovosamine:NADP+ 4-dehydrogenase
KEGG reaction R12556

Equation
UDP-2-acetamido-4-dehydro-2,6-dideoxyglucose + NADPH + H+ <=> UDP-2-acetamido-2,6-dideoxy-alpha-D-glucose + NADP+

Compounds
  NADPH (C00005, C21H30N7O17P3)
  NADP+ (C00006, C21H29N7O17P3)
  H+ (C00080, H)
  UDP-2-acetamido-4-dehydro-2,6-dideoxyglucose (C04613, C17H25N3O16P2)
  UDP-2-acetamido-2,6-dideoxy-alpha-D-glucose (C22262, C17H27N3O16P2)

Substrate-product pairs
  UDP-2-acetamido-4-dehydro-2,6-dideoxyglucose / UDP-2-acetamido-2,6-dideoxy-alpha-D-glucose (RC00182)

Pathways
  Biosynthesis of various nucleotide sugars (map00541)
  Metabolic pathways (map01100)
  Biosynthesis of nucleotide sugars (map01250)

Modules
  UDP-QuiNAc biosynthesis, UDP-GlcNAc => UDP-QuiNAc (M01009)

Enzymes
  UDP-N-acetyl-alpha-D-quinovosamine dehydrogenase (EC 1.1.1.426)
  (EC 1.1.1.-)

Orthologs
  UDP-N-acetyl-alpha-D-quinovosamine dehydrogenase (wbpV, wreQ, K24310)
  UDP-4-keto-6-deoxy-GlcNAc-4-reductase (preQ, K24311)

Comment
  NADH (see R12760)

Cross-references
  RHEA: 68555
